Organism: Homo sapiens
Source: HGNC, mainclass

Members (3):
1. NECAB1, NECAB2, NECAB3

Category: N-terminal EF-hand calcium binding proteins